5,6-trans-vitamin D3 (Homo sapiens): relations recorded in HumanCyc
These relations were computed from reaction records, so a cited paper may support only one of the underlying steps.

5,6-trans-vitamin D3 is produced from previtamin D3.
5,6-trans-vitamin D3 is used to produce calcidiol.